Drug: Durlobactam sodium (USAN)
KEGG drug D11592

[Properties]
Formula: C8H10N3O6S. Na
Exact mass: 299.0188
Mol weight: 299.24

[Efficacy]
Antibacterial, beta-Lactamase inhibitor

[Class]
Antibacterial
DG01479  beta-Lactamase inhibitor

[Classification]
Drug groups > Antibacterial > DG01479  beta-Lactamase inhibitor > DG03057  Durlobactam

[Comment]
Chemical structure group: DG03057
Product (mixture): D12605<US>

[Cross-references]
CAS: 1467157-21-6
PubChem: 405226459
ChEBI: 229544
